echistatin
Homo sapiens, Comparative Toxicogenomics Database, MeSH C057986

Effects on cell and tissue processes:
- echistatin results in decreased cell population proliferation, in Intestines, Muscle, Smooth (PMID 19751734)
